Caption: Owing to high glycolytic rate and associated biosynthetic reactions, proliferating cells face the problem of an elevated NADH to NAD+ ratio and thus, maintaining redox homeostasis is critical during cell proliferation. Mechanisms to maintain NADH to NAD+ ratio include the malate–aspartate shuttle, which regenerates cytosolic NAD+ to sustain constant flow through biosynthetic pathways. Also, an increase in lactate production supports regeneration of NAD+. At the same time, proliferating cells face the problem of increased generation of reactive oxygen species (ROS), primarily derived from electron transport chain in mitochondria and NADPH oxidases (NOXs). Excessive ROS cause oxidative stress, which curbs cell proliferation and viability. Thus, proliferating cells require efficient antioxidant systems to counteract the destructive activity of ROS. The two key cellular antioxidant defense systems include the thioredoxin system (not shown) and the glutathione system. Glutathione is synthesized from glutamate, cysteine and glutamine. Glutamine importantly regulates this process by supplying glutamate and promoting cystine uptake. Additionally, NADPH is required for efficient ROS detoxification as it is involved in generating reduced glutathione — which is active against ROS — from its oxidized form (not shown). NADPH is supplied by the conversion of glycolysis intermediates in the pentose phosphate pathway as well as by mitochondrial serine metabolism in the folate pathway. Antioxidant defense has been shown to be important for cancer cell survival and tumour growth. For example, cancer cells were demonstrated to rely on glutathione synthesis and to upregulate mitochondrial folate pathway (highlighted in red).MCT, monocarboxylate transporter; THF, tetrahydrofolate; x(c)(−), cystine–glutamine antiporter.
Paper: Metabolic regulation of cell growth and proliferation. Jiajun Zhu, et al. Nat Rev Mol Cell Biol. ;20(7):436-450. PMC6592760, F6
Pathway figure: Metabolic regulation of cell growth and proliferation
